Enzyme: Transferred to 1.14.14.134
EC 1.14.99.43
Class: Oxidoreductases > Acting on paired donors, with incorporation or reduction of molecular oxygen > Miscellaneous

Comment
* Transferred entry: beta-amyrin 24-hydroxylase. Now EC 1.14.14.134, beta-amyrin 24-hydroxylase

History
* EC 1.14.99.43 created 2011, deleted 2018
